Gene cluster studied by experiment.
Organism: Enterococcus faecium
Genome: NZ_ABQA01000009.1, 6717-20398
Loci: EFME980_RS04995-EFME980_RS05050
Evidence: microarray, growth assay, gene deletion mutant and growth assay
PMID: 20946531

Genes in order:

EFME980_RS04995 (gtfA), 1-1461 (-): CAZyme, GH13_18
EFME980_RS05000, 1458-2441 (-): CAZyme, GH13_31
EFME980_RS05005, 2522-2677 (-): transporter, TC 8.A.9.1.2
EFME980_RS05010, 2738-4921 (-): CAZyme, GH36
EFME980_RS05015, 4961-5791 (-): transporter, TC 3.A.1.1.28
EFME980_RS05020, 5803-6675 (-): transporter, TC 3.A.1.1.28
EFME980_RS05025, 6685-7944 (-): transporter, TC 3.A.1.1.28
EFME980_RS05030, 8093-9403 (-): CAZyme, GH4
EFME980_RS05035, 9435-10259 (-): transporter, TC 3.A.1.1.36
EFME980_RS05045, 11254-12363 (-): transporter, TC 3.A.1.1.40
EFME980_RS05050, 12657-13682 (-): transcription factor, LacI,DBD-SUPERFAMILY + 0044558

This is raffinose degradation locus of Enterococcus faecium (PUL0575).